Reactions and enzymes of one metabolic pathway (part 12 of 17)
- glucan 1,4-beta-glucosidase (EC 3.2.1.74); prunasin beta-glucosidase (EC 3.2.1.118); vicianin beta-glucosidase (EC 3.2.1.119); beta-glucosidase (EC 3.2.1.21) [Homo sapiens GBA3; Escherichia coli K-12 bglX; Arabidopsis thaliana BGLU1, BGLU2, BGLU3, BGLU4, BGLU5, BGLU6, BGLU7, BGLU8, BGLU9, BGLU10, BGLU11, BGLU12]: (R)-prunasin + H2O = D-glucose + mandelonitrile
   note: natural substrates
   ids: KEGG R02558; MetaCyc PRUNASIN-BETA-GLUCOSIDASE-RXN; SABIO-RK 2471; BRENDA BR48183,BS94662
- 4-hydroxymandelate synthase (EC 1.13.11.46) [Homo sapiens HPDL; Mus musculus Hpdl]: 4-hydroxyphenylpyruvate + O2 = (S)-4-hydroxymandelate + CO2
   note: natural substrates
   ids: KEGG R06632; BRENDA BR29129
- methyltetrahydroprotoberberine 14-monooxygenase (EC 1.14.14.97): (S)-N-methylcanadine + [reduced NADPH-hemoprotein reductase] + O2 = allocryptopine + [oxidized NADPH-hemoprotein reductase] + H2O
   note: natural substrates, generic, protein
   ids: KEGG R03842; BRENDA BR29140
- isoflavone 3'-hydroxylase (EC 1.14.14.88): formononetin + [reduced NADPH-hemoprotein reductase] + O2 = calycosin + [oxidized NADPH-hemoprotein reductase] + H2O
   note: natural substrates, generic, protein
   ids: KEGG R03006; BRENDA BR29141
- 4'-methoxyisoflavone 2'-hydroxylase (EC 1.14.14.89); isoflavone 2'-hydroxylase (EC 1.14.14.90): formononetin + [reduced NADPH-hemoprotein reductase] + O2 = 2'-hydroxyformononetin + [oxidized NADPH-hemoprotein reductase] + H2O
   note: natural substrates, generic, protein
   ids: KEGG R06560; BRENDA BR29142
- 4-hydroxyphenylacetaldehyde oxime monooxygenase (EC 1.14.14.37): (E)-4-hydroxyphenylacetaldehyde oxime + [reduced NADPH-hemoprotein reductase] + O2 = (S)-4-hydroxymandelonitrile + [oxidized NADPH-hemoprotein reductase] + 2 H2O
   note: three-step reaction (R11442+R04306+R02708); natural substrates, generic, protein
   ids: KEGG R05728; BRENDA BR29144
- N-methylcoclaurine 3'-monooxygenase (EC 1.14.14.102): (S)-N-methylcoclaurine + [reduced NADPH-hemoprotein reductase] + O2 = (S)-3'-hydroxy-N-methylcoclaurine + [oxidized NADPH-hemoprotein reductase] + H2O
   note: natural substrates, generic, protein
   ids: KEGG R05732; BRENDA BR29147
- isocitrate-homoisocitrate dehydrogenase (EC 1.1.1.286); isocitrate dehydrogenase (NAD+) (EC 1.1.1.41) [Homo sapiens IDH3A; Mus musculus Idh3a; Saccharomyces cerevisiae S288C IDH1, IDH2; Arabidopsis thaliana IDH5, IDH6]; isocitrate dehydrogenase (NADP+) (EC 1.1.1.42) [Homo sapiens IDH1, IDH2; Mus musculus Idh1, Idh2; Saccharomyces cerevisiae S288C IDP2, IDP3, IDP1; Escherichia coli K-12 icd; Arabidopsis thaliana CICDH, At5g14590, ICDH; Bacillus subtilis subsp. subtilis str. 168 icd]; homoisocitrate dehydrogenase (EC 1.1.1.87) [Saccharomyces cerevisiae S288C LYS12]: isocitrate + NAD+ = 2-oxoglutarate + CO2 + NADH + H+
   note: natural substrates
   ids: KEGG R00709; SABIO-RK 270; BRENDA BR29304
- UDP-sugar diphosphatase (EC 3.6.1.45) [Escherichia coli K-12 ushA]; nucleotide diphosphatase (EC 3.6.1.9) [Homo sapiens ASMTL, ENPP1, ENPP3, NUDT15; Mus musculus Enpp1, Enpp3, Nudt15; Saccharomyces cerevisiae S288C NPP1, NPP2, YOR111W; Escherichia coli K-12 yhdE, nudI; Bacillus subtilis subsp. subtilis str. 168 maf]; phosphodiesterase I (EC 3.1.4.1) [Homo sapiens ENPP1, ENPP3, FAN1; Mus musculus Enpp1, Enpp3, Fan1; Saccharomyces cerevisiae S288C NPP1, NPP2; Arabidopsis thaliana FAN1]: UDP-sugar + H2O = UMP + alpha-D-aldose 1-phosphate
   note: natural substrates
   ids: KEGG R00287,R03986; MetaCyc UDPSUGARHYDRO-RXN; SABIO-RK 446; BRENDA BR3333,BS139792,BS402967
- isocitrate lyase (EC 4.1.3.1) [Saccharomyces cerevisiae S288C ICL1; Escherichia coli K-12 aceA; Arabidopsis thaliana ICL]: isocitrate = succinate + glyoxylate
   note: natural substrates
   ids: KEGG R00479; SABIO-RK 911; BRENDA BR3364
- trans-cinnamate 4-monooxygenase (EC 1.14.14.91) [Arabidopsis thaliana CYP73A5]; benzoate 4-monooxygenase (EC 1.14.14.92): trans-cinnamate + [reduced NADPH-hemoprotein reductase] + O2 = 4-hydroxycinnamate + [oxidized NADPH-hemoprotein reductase] + H2O
   note: natural substrates, generic, protein
   ids: KEGG R02253; BRENDA BR33713
- 3,9-dihydroxypterocarpan 6a-monooxygenase (EC 1.14.14.93): (6aR,11aR)-3,9-dihydroxypterocarpan + [reduced NADPH-hemoprotein reductase] + O2 = (6aS,11aS)-3,6a,9-trihydroxypterocarpan + [oxidized NADPH-hemoprotein reductase] + H2O
   note: natural substrates, generic, protein
   ids: KEGG R03452; BRENDA BR36760
- tyrosine N-monooxygenase (EC 1.14.14.36): L-tyrosine + O2 + [reduced NADPH-hemoprotein reductase] = N-hydroxy-L-tyrosine + [oxidized NADPH-hemoprotein reductase] + H2O
   note: first step of three-step reaction (see R10671, R00730+R04460+R07190); natural substrates, generic, protein
   ids: KEGG R00730; BRENDA BR36762
- (S)-limonene 3-monooxygenase (EC 1.14.14.99): (S)-limonene + [reduced NADPH-hemoprotein reductase] + O2 = (-)-trans-isopiperitenol + [oxidized NADPH-hemoprotein reductase] + H2O
   note: natural substrates, generic, protein
   ids: KEGG R02469; BRENDA BR36763
- (S)-limonene 6-monooxygenase (EC 1.14.14.51) [Homo sapiens CYP2C9, CYP2C19]: (S)-limonene + [reduced NADPH-hemoprotein reductase] + O2 = (-)-trans-carveol + [oxidized NADPH-hemoprotein reductase] + H2O
   note: natural substrates, generic, protein
   ids: KEGG R02468; BRENDA BR36764
- (S)-limonene 7-monooxygenase (EC 1.14.14.52) [Homo sapiens CYP2C9, CYP2C19]: (S)-limonene + [reduced NADPH-hemoprotein reductase] + O2 = (-)-perillyl alcohol + [oxidized NADPH-hemoprotein reductase] + H2O
   note: natural substrates, generic, protein
   ids: KEGG R02470; BRENDA BR36765
- L-galactonolactone dehydrogenase (EC 1.3.2.3) [Arabidopsis thaliana GLDH]: L-galactono-1,4-lactone + 2 ferricytochrome c = L-ascorbate + 2 ferrocytochrome c + 2 H+
   note: the first step of two-step reaction (see R12144, R00640+R07679); natural substrates
   ids: KEGG R00640; SABIO-RK 1026,12316; BRENDA BR36836
- glutaryl-CoA dehydrogenase (ETF) (EC 1.3.8.6) [Homo sapiens GCDH; Mus musculus Gcdh]: glutaryl-CoA + electron-transfer flavoprotein = crotonyl-CoA + CO2 + reduced electron-transfer flavoprotein
   note: natural substrates, protein
   ids: KEGG R02488; BRENDA BR36856
- proline dehydrogenase (EC 1.5.5.2) [Homo sapiens PRODH2, PRODH; Mus musculus Prodh2, Prodh; Saccharomyces cerevisiae S288C PUT1; Escherichia coli K-12 putA; Arabidopsis thaliana POX1, POX2; Bacillus subtilis subsp. subtilis str. 168 fadM, putB]; proline dehydrogenase (acceptor) (EC 1.5.99.B2): L-proline + a quinone = (S)-1-pyrroline-5-carboxylate + a quinol
   note: natural substrates
   ids: KEGG R01253; BRENDA BR36918
- berbamunine synthase (EC 1.14.19.66): (S)-N-methylcoclaurine + (R)-N-methylcoclaurine + [reduced NADPH-hemoprotein reductase] + O2 = berbamunine + [oxidized NADPH-hemoprotein reductase] + 2 H2O
   note: natural substrates, generic, protein
   ids: KEGG R04694; BRENDA BR36941
- (S)-stylopine synthase (EC 1.14.19.64); (S)-canadine synthase (EC 1.14.19.68); (S)-nandinine synthase (EC 1.14.19.73): (S)-tetrahydrocolumbamine + [reduced NADPH-hemoprotein reductase] + O2 = (S)-canadine + [oxidized NADPH-hemoprotein reductase] + 2 H2O
   note: natural substrates, generic, protein
   ids: KEGG R04400; BRENDA BR36946
- protochlorophyllide reductase (EC 1.3.1.33) [Arabidopsis thaliana PORA, PORB, PORC]: chlorophyllide a + NADP+ = protochlorophyllide + NADPH + H+
   note: natural substrates
   ids: KEGG R03845; SABIO-RK 3597; BRENDA BR36964
- salutaridine synthase (EC 1.14.19.67): (R)-reticuline + [reduced NADPH-hemoprotein reductase] + O2 = salutaridine + [oxidized NADPH-hemoprotein reductase] + 2 H2O
   note: natural substrates, generic, protein
   ids: KEGG R04696; BRENDA BR36966
- dihydrolipoyl dehydrogenase (EC 1.8.1.4) [Homo sapiens DLD; Mus musculus Dld; Saccharomyces cerevisiae S288C LPD1; Escherichia coli K-12 lpdA; Arabidopsis thaliana LPD1, LPD2; Bacillus subtilis subsp. subtilis str. 168 pdhD, bfmBC, acoL]: protein N6-(dihydrolipoyl)lysine + NAD+ = protein N6-(lipoyl)lysine + NADH + H+
   note: a part step of glycine cleavage system (see R01221, R03425+R04125+R03815); Oxo-acid dehydrogenase complexes, dihydrolipoyl dehydrogenase; general reaction (see R03815 and R07618); natural substrates, multi-step reaction
   ids: KEGG R03815,R07618,R08550; MetaCyc 1.8.1.4-RXN; SABIO-RK 9140; BRENDA BR36970
- (S)-stylopine synthase (EC 1.14.19.64): (S)-cheilanthifoline + [reduced NADPH-hemoprotein reductase] + O2 = (S)-stylopine + [oxidized NADPH-hemoprotein reductase] + 2 H2O
   note: natural substrates, generic, protein
   ids: KEGG R04690; BRENDA BR37080
- (S)-cheilanthifoline synthase (EC 1.14.19.65): (S)-scoulerine + [reduced NADPH-hemoprotein reductase] + O2 = (S)-cheilanthifoline + [oxidized NADPH-hemoprotein reductase] + 2 H2O
   note: natural substrates, generic, protein
   ids: KEGG R03834; BRENDA BR37081
- 5-O-(4-coumaroyl)-D-quinate 3'-monooxygenase (EC 1.14.14.96): trans-5-O-(4-coumaroyl)-D-quinate + [reduced NADPH-hemoprotein reductase] + O2 = trans-5-O-caffeoyl-D-quinate + [oxidized NADPH-hemoprotein reductase] + H2O
   note: natural substrates, generic, protein
   ids: KEGG R04342; BRENDA BR37109
- secologanin synthase (EC 1.14.19.62): loganin + [reduced NADPH-hemoprotein reductase] + O2 = secologanin + [oxidized NADPH-hemoprotein reductase] + 2 H2O
   note: natural substrates, generic, protein
   ids: KEGG R03555; BRENDA BR40360
- squalene monooxygenase (EC 1.14.14.17) [Homo sapiens SQLE; Mus musculus Sqle; Saccharomyces cerevisiae S288C ERG1; Arabidopsis thaliana SQE5, SQE6, SQE4, SQE1, SQE2, SQE3]: squalene + [reduced NADPH-hemoprotein reductase] + O2 = (3S)-2,3-epoxy-2,3-dihydrosqualene + [oxidized NADPH-hemoprotein reductase] + H2O
   note: natural substrates, generic, protein
   ids: KEGG R02874; BRENDA BR40381
- heme oxygenase (biliverdin-producing) (EC 1.14.14.18) [Homo sapiens HMOX1, HMOX2; Mus musculus Hmox1, Hmox2; Arabidopsis thaliana HO1, HO3, HO4; Bacillus subtilis subsp. subtilis str. 168 hmoA, hmoB]; heme oxygenase (biliverdin-IX-beta and delta-forming) (EC 1.14.99.58): protoheme + 3 [reduced NADPH-hemoprotein reductase] + 3 O2 = biliverdin + Fe2+ + CO + 3 [oxidized NADPH-hemoprotein reductase] + 3 H2O
   note: multi-step reaction; natural substrates, multi-step reaction, generic, protein
   ids: KEGG R00311; BRENDA BR40384
- taxane 10beta-hydroxylase (EC 1.14.14.105): taxa-4(20),11-dien-5alpha-yl acetate + [reduced NADPH-hemoprotein reductase] + O2 = 10beta-hydroxytaxa-4(20),11-dien-5alpha-yl acetate + [oxidized NADPH-hemoprotein reductase] + H2O
   note: natural substrates, generic, protein
   ids: KEGG R06309; BRENDA BR40410
- tabersonine 16-hydroxylase (EC 1.14.14.103): tabersonine + [reduced NADPH-hemoprotein reductase] + O2 = 16-hydroxytabersonine + [oxidized NADPH-hemoprotein reductase] + H2O
   note: natural substrates, generic, protein
   ids: KEGG R05855; BRENDA BR40411
- vinorine hydroxylase (EC 1.14.14.104): vinorine + [reduced NADPH-hemoprotein reductase] + O2 = vomilenine + [oxidized NADPH-hemoprotein reductase] + H2O
   note: natural substrates, generic, protein
   ids: KEGG R05877; BRENDA BR40519
- taxadiene 5alpha-hydroxylase (EC 1.14.14.176): taxa-4,11-diene + [reduced NADPH-hemoprotein reductase] + O2 = taxa-4(20),11-dien-5alpha-ol + [oxidized NADPH-hemoprotein reductase] + H2O
   note: natural substrates, generic, protein
   ids: KEGG R06306; BRENDA BR40524
- ent-kaurene monooxygenase (EC 1.14.14.86) [Arabidopsis thaliana KO]: ent-kaur-16-ene + [reduced NADPH-hemoprotein reductase] + O2 = ent-kaur-16-en-19-ol + [oxidized NADPH-hemoprotein reductase] + H2O
   note: the first step of three-step reaction (see R10066, R06291+R06292+R06293); natural substrates, generic, protein
   ids: KEGG R06291; BRENDA BR40525
- ent-kaurene monooxygenase (EC 1.14.14.86) [Arabidopsis thaliana KO]: ent-kaur-16-en-19-ol + [reduced NADPH-hemoprotein reductase] + O2 = ent-kaur-16-en-19-al + [oxidized NADPH-hemoprotein reductase] + 2 H2O
   note: the second step of three-step reaction (see R10066, R06291+R06292+R06293); natural substrates, generic, protein
   ids: KEGG R06292; BRENDA BR40526
- ent-kaurene monooxygenase (EC 1.14.14.86) [Arabidopsis thaliana KO]: ent-kaur-16-en-19-al + [reduced NADPH-hemoprotein reductase] + O2 = ent-kaur-16-en-19-oate + [oxidized NADPH-hemoprotein reductase] + H2O
   note: the last step of three-step reaction (see R10066, R06291+R06292+R06293); natural substrates, generic, protein
   ids: KEGG R06293; BRENDA BR40527
- 7-deoxyloganate 7-hydroxylase (EC 1.14.14.85): 7-deoxyloganate + [reduced NADPH-hemoprotein reductase] + O2 = loganate + [oxidized NADPH-hemoprotein reductase] + H2O
   note: natural substrates, generic, protein
   ids: KEGG R05832; BRENDA BR40528
- ent-kaurenoic acid monooxygenase (EC 1.14.14.107) [Arabidopsis thaliana KAO1, KAO2]: ent-kaur-16-en-19-oate + [reduced NADPH-hemoprotein reductase] + O2 = ent-7alpha-hydroxykaur-16-en-19-oate + [oxidized NADPH-hemoprotein reductase] + H2O
   note: the first step of three-step reaction (see R10067, R06294+R06295+R06297); natural substrates, generic, protein
   ids: KEGG R06294; BRENDA BR40543
- ent-kaurenoic acid monooxygenase (EC 1.14.14.107) [Arabidopsis thaliana KAO1, KAO2]: ent-7alpha-hydroxykaur-16-en-19-oate + [reduced NADPH-hemoprotein reductase] + O2 = gibberellin A12 aldehyde + [oxidized NADPH-hemoprotein reductase] + 2 H2O
   note: the second step of three-step reaction (see R10067, R06294+R06295+R06297); natural substrates, generic, protein
   ids: KEGG R06295; BRENDA BR40544
- ent-kaurenoic acid monooxygenase (EC 1.14.14.107) [Arabidopsis thaliana KAO1, KAO2]: gibberellin A12 aldehyde + [reduced NADPH-hemoprotein reductase] + O2 = gibberellin A12 + [oxidized NADPH-hemoprotein reductase] + H2O
   note: the last step of three-step reaction (see R10067, R06294+R06295+R06297); natural substrates, generic, protein
   ids: KEGG R06297; BRENDA BR40545
- methionine synthase (EC 2.1.1.13) [Homo sapiens MTR; Mus musculus Mtr; Escherichia coli K-12 metH]; 5-methyltetrahydropteroyltriglutamate-homocysteine S-methyltransferase (EC 2.1.1.14) [Saccharomyces cerevisiae S288C MET6; Escherichia coli K-12 metE; Arabidopsis thaliana MS1, MS2, MS3; Bacillus subtilis subsp. subtilis str. 168 metE]: 5-methyltetrahydrofolate + L-homocysteine = tetrahydrofolate + L-methionine
   note: natural substrates
   ids: KEGG R00946; MetaCyc HOMOCYSMETB12-RXN; SABIO-RK 1260; BRENDA BR40552
- glycine hydroxymethyltransferase (EC 2.1.2.1) [Homo sapiens SHMT1, SHMT2; Mus musculus Shmt1, Shmt2; Saccharomyces cerevisiae S288C SHM2, SHM1; Escherichia coli K-12 glyA; Arabidopsis thaliana SHM4, SHM5, SHM6, SHM7, SHM1, SHM2, SHM3; Bacillus subtilis subsp. subtilis str. 168 glyA]: 5,10-methylenetetrahydrofolate + glycine + H2O = tetrahydrofolate + L-serine
   note: natural substrates
   ids: KEGG R00945; MetaCyc GLYOHMETRANS-RXN; SABIO-RK 95; BRENDA BR40573
- protein-S-isoprenylcysteine O-methyltransferase (EC 2.1.1.100) [Homo sapiens ICMT; Mus musculus Icmt; Saccharomyces cerevisiae S288C STE14; Arabidopsis thaliana ICMTA, ICMTB]: S-adenosyl-L-methionine + protein C-terminal S-farnesyl-L-cysteine = S-adenosyl-L-homocysteine + protein C-terminal S-farnesyl-L-cysteine methyl ester
   note: natural substrates, protein
   ids: KEGG R04496; BRENDA BR43859
- 3-methyl-2-oxobutanoate hydroxymethyltransferase (EC 2.1.2.11) [Saccharomyces cerevisiae S288C ECM31; Escherichia coli K-12 panB; Arabidopsis thaliana KPHMT1, KPHMT2; Bacillus subtilis subsp. subtilis str. 168 panB]: 5,10-methylenetetrahydrofolate + 3-methyl-2-oxobutanoate + H2O = tetrahydrofolate + 2-dehydropantoate
   note: multi-step reaction; natural substrates, multi-step reaction
   ids: KEGG R01226; MetaCyc 3-CH3-2-OXOBUTANOATE-OH-CH3-XFER-RXN; SABIO-RK 1455; BRENDA BR43940
- phosphoribosylglycinamide formyltransferase 1 (EC 2.1.2.2) [Homo sapiens GART; Mus musculus Gart; Saccharomyces cerevisiae S288C ADE8; Escherichia coli K-12 purN; Arabidopsis thaliana PUR3; Bacillus subtilis subsp. subtilis str. 168 purN]: 10-formyltetrahydrofolate + N1-(5-phospho-D-ribosyl)glycinamide = tetrahydrofolate + N2-formyl-N1-(5-phospho-D-ribosyl)glycinamide
   note: natural substrates
   ids: KEGG R04325; MetaCyc GART-RXN; BRENDA BR43941
- phosphoribosylaminoimidazolecarboxamide formyltransferase (EC 2.1.2.3) [Homo sapiens ATIC; Mus musculus Atic; Saccharomyces cerevisiae S288C ADE16, ADE17; Escherichia coli K-12 purH; Bacillus subtilis subsp. subtilis str. 168 purH]: 10-formyltetrahydrofolate + 5-amino-1-(5-phospho-D-ribosyl)imidazole-4-carboxamide = tetrahydrofolate + 5-formamido-1-(5-phospho-D-ribosyl)imidazole-4-carboxamide
   note: natural substrates
   ids: KEGG R04560; MetaCyc AICARTRANSFORM-RXN; SABIO-RK 122; BRENDA BR43942
- glycogen(starch) synthase (EC 2.4.1.11) [Homo sapiens GYS1, GYS2; Mus musculus Gys1, Gys2; Saccharomyces cerevisiae S288C GSY1, GSY2]; starch synthase (glycosyl-transferring) (EC 2.4.1.21) [Escherichia coli K-12 glgA; Arabidopsis thaliana SS1, SS2, SS3, SS4; Bacillus subtilis subsp. subtilis str. 168 glgA]; NDP-glucose-starch glucosyltransferase (EC 2.4.1.242) [Arabidopsis thaliana GBSS1]: UDP-alpha-D-glucose + [(1->4)-alpha-D-glucosyl]n = UDP + [(1->4)-alpha-D-glucosyl]n+1
   note: GYS [KO:K00693] requires glycogenin [KO:K00750] for priming.; natural substrates
   ids: KEGG R00292,R06051; BRENDA BR44139,BS321969,BS410567
- tyrosine N-monooxygenase (EC 1.14.14.36): N-hydroxy-L-tyrosine + O2 + [reduced NADPH-hemoprotein reductase] = N,N-dihydroxy-L-tyrosine + [oxidized NADPH-hemoprotein reductase] + H2O
   note: first step of two-step reaction (R04460+R07190 or R06585), subsequently R07190   and second step of three-step reaction (see R10671, R00730+R04460+R07190); natural substrates, generic, protein
   ids: KEGG R04460; BRENDA BR47356
- (R)-limonene 6-monooxygenase (EC 1.14.14.53) [Homo sapiens CYP2C9, CYP2C19]: (R)-limonene + [reduced NADPH-hemoprotein reductase] + O2 = (+)-trans-carveol + [oxidized NADPH-hemoprotein reductase] + H2O
   note: natural substrates, generic, protein
   ids: KEGG R06119; BRENDA BR47606
- N-hydroxythioamide S-beta-glucosyltransferase (EC 2.4.1.195) [Arabidopsis thaliana UGT74B1]: UDP-alpha-D-glucose + (Z)-2-phenyl-1-thioacetohydroximate = UDP + desulfoglucotropeolin
   note: natural substrates
   ids: KEGG R03213; MetaCyc 2.4.1.195-RXN; SABIO-RK 3040; BRENDA BR48049
- glutamyl-tRNA reductase (EC 1.2.1.70) [Escherichia coli K-12 hemA; Arabidopsis thaliana HEMA1, HEMA2, HEMA3; Bacillus subtilis subsp. subtilis str. 168 hemA]: L-glutamate 1-semialdehyde + NADP+ + tRNAGlu = L-glutamyl-tRNAGlu + NADPH + H+
   note: natural substrates
   ids: KEGG R04109; SABIO-RK 9145; BRENDA BR48497
- (+)-abscisic acid 8'-hydroxylase (EC 1.14.14.137) [Arabidopsis thaliana CYP707A1, CYP707A2, CYP707A3, CYP707A4]: (+)-abscisate + [reduced NADPH-hemoprotein reductase] + O2 = 8'-hydroxyabscisate + [oxidized NADPH-hemoprotein reductase] + H2O
   note: natural substrates, generic, protein
   ids: KEGG R07202; BRENDA BR48570
- 9-cis-epoxycarotenoid dioxygenase (EC 1.13.11.51) [Arabidopsis thaliana NCED2, NCED3, NCED5, NCED6, NCED9]: 9'-cis-neoxanthin + O2 = 2-cis,4-trans-xanthoxin + (3S,5R,6R)-5,6-dihydroxy-6,7-didehydro-5,6-dihydro-12'-apo-beta-caroten-12'-al
   note: natural substrates
   ids: KEGG R06952; MetaCyc RXN-698; BRENDA BR48574
- deoxysarpagine hydroxylase (EC 1.14.14.136): 10-deoxysarpagine + [reduced NADPH-hemoprotein reductase] + O2 = sarpagine + [oxidized NADPH-hemoprotein reductase] + H2O
   note: natural substrates, generic, protein
   ids: KEGG R05828; BRENDA BR48709
- psoralen synthase (EC 1.14.14.141): (+)-marmesin + [reduced NADPH-hemoprotein reductase] + O2 = psoralen + [oxidized NADPH-hemoprotein reductase] + acetone + 2 H2O
   note: natural substrates, generic, protein
   ids: KEGG R08207; BRENDA BR48846
- chlorophyll(ide) b reductase (EC 1.1.1.294) [Arabidopsis thaliana NOL, NYC1]: 71-hydroxychlorophyllide a + NADP+ = chlorophyllide b + NADPH + H+
   note: NAD+ (less effective, see R08914); natural substrates
   ids: KEGG R08915; BRENDA BR48851
- chlorophyll(ide) b reductase (EC 1.1.1.294) [Arabidopsis thaliana NOL, NYC1]: 71-hydroxychlorophyllide a + NAD+ = chlorophyllide b + NADH + H+
   note: NADP+ (more effective, see R08915); natural substrates
   ids: KEGG R08914; BRENDA BR48851_WOP
- (+)-menthofuran synthase (EC 1.14.14.143): (+)-pulegone + [reduced NADPH-hemoprotein reductase] + O2 = (+)-menthofuran + [oxidized NADPH-hemoprotein reductase] + H2O
   note: multi-step reaction (9-hydroxylation, cyclization and dehydration); natural substrates, multi-step reaction, generic, protein
   ids: KEGG R08923; BRENDA BR48926
- epi-isozizaene 5-monooxygenase (EC 1.14.15.39): (+)-epi-isozizaene + 2 reduced [2Fe-2S] ferredoxin + 2 H+ + O2 = (5S)-albaflavenol + 2 oxidized [2Fe-2S] ferredoxin + H2O
   note: the first step of two-step reaction (see R10072, R08851+R08852)   (R)-form (see R08853+R08854); natural substrates, protein
   ids: KEGG R08851; BRENDA BR48977
- epi-isozizaene 5-monooxygenase (EC 1.14.15.39): (5S)-albaflavenol + 2 reduced [2Fe-2S] ferredoxin + 2 H+ + O2 = albaflavenone + 2 oxidized [2Fe-2S] ferredoxin + 2 H2O
   note: the second step of two-step reaction (see R10072, R08851+R08852)   (R)-form (see R08853+R08854); natural substrates, protein
   ids: KEGG R08852; BRENDA BR48978
- epi-isozizaene 5-monooxygenase (EC 1.14.15.39): (+)-epi-isozizaene + 2 reduced [2Fe-2S] ferredoxin + 2 H+ + O2 = (5R)-albaflavenol + 2 oxidized [2Fe-2S] ferredoxin + H2O
   note: the first step of two-step reaction (see R10072, R08853+R08854)   (S)-form (see R08851+R08852); natural substrates, protein
   ids: KEGG R08853; BRENDA BR48979
- epi-isozizaene 5-monooxygenase (EC 1.14.15.39): (5R)-albaflavenol + 2 reduced [2Fe-2S] ferredoxin + 2 H+ + O2 = albaflavenone + 2 oxidized [2Fe-2S] ferredoxin + 2 H2O
   note: the second step of two-step reaction (see R10072, R08853+R08854)   (S)-form (see R08851+R08852); natural substrates, protein
   ids: KEGG R08854; BRENDA BR48980
- limonene 1,2-monooxygenase (EC 1.14.13.107): (R)-limonene + NADPH + H+ + O2 = 1,2-epoxymenth-8-ene + NADP+ + H2O
   note: natural substrates
   ids: KEGG R09393; MetaCyc RXN-9407; BRENDA BR49012
- limonene 1,2-monooxygenase (EC 1.14.13.107): (R)-limonene + NADH + H+ + O2 = 1,2-epoxymenth-8-ene + NAD+ + H2O
   note: natural substrates
   ids: KEGG R06398; MetaCyc RXN-9407_WOP; BRENDA BR49012_WOP
- abieta-7,13-diene hydroxylase (EC 1.14.14.144): abieta-7,13-diene + [reduced NADPH-hemoprotein reductase] + O2 = abieta-7,13-dien-18-ol + [oxidized NADPH-hemoprotein reductase] + H2O
   note: natural substrates, generic, protein
   ids: KEGG R06351; BRENDA BR49044
- geranylgeraniol 18-hydroxylase (EC 1.14.14.146): geranylgeraniol + [reduced NADPH-hemoprotein reductase] + O2 = 18-hydroxygeranylgeraniol + [oxidized NADPH-hemoprotein reductase] + H2O
   note: natural substrates, generic, protein
   ids: KEGG R09122; BRENDA BR49046
- aphidicolan-16beta-ol synthase (EC 4.2.3.42): 9alpha-copalyl diphosphate + H2O = aphidicolan-16beta-ol + diphosphate
   note: natural substrates
   ids: KEGG R06313; BRENDA BR49049
- malate dehydrogenase (quinone) (EC 1.1.5.4) [Escherichia coli K-12 mqo]: (S)-malate + a quinone = oxaloacetate + reduced quinone
   note: natural substrates
   ids: KEGG R00361; BRENDA BR49054,BS421758
- 22alpha-hydroxysteroid 23-monooxygenase (EC 1.14.14.147) [Arabidopsis thaliana CYP90C1, CYP90D1]: (22S,24R)-22-hydroxy-5alpha-ergostan-3-one + [reduced NADPH-hemoprotein reductase] + O2 = 3-dehydro-6-deoxoteasterone + [oxidized NADPH-hemoprotein reductase] + H2O
   note: natural substrates, generic, protein
   ids: KEGG R07791; BRENDA BR49135
- geranylhydroquinone 3''-hydroxylase (EC 1.14.14.174): geranylhydroquinone + [reduced NADPH-hemoprotein reductase] + O2 = 3''-hydroxygeranylhydroquinone + [oxidized NADPH-hemoprotein reductase] + H2O
   note: natural substrates, generic, protein
   ids: KEGG R09042; BRENDA BR49271
- succinate dehydrogenase (EC 1.3.5.1) [Homo sapiens SDHA, SDHB; Mus musculus Sdha, Sdhb; Saccharomyces cerevisiae S288C SDH1, SDH2, YJL045W; Escherichia coli K-12 frdA, frdB, sdhA, sdhB; Arabidopsis thaliana SDH1-1, SDH1-2, SDH2-1, SDH2-2, SDH2-3; Bacillus subtilis subsp. subtilis str. 168 sdhA, sdhB]: succinate + a quinone = fumarate + a quinol
   note: electron transport complex II; natural substrates, multi-step reaction
   ids: KEGG R02164; BRENDA BR49374
- valine N-monooxygenase (EC 1.14.14.38): L-valine + 2 [reduced NADPH-hemoprotein reductase] + 2 O2 = (E)-2-methylpropanal oxime + 2 [oxidized NADPH-hemoprotein reductase] + CO2 + 3 H2O
   note: three-step reaction (see R10031+R10032+R10033)   The enzyme can also accept L-isoleucine as substrate, with a lower activity.(1.14.14.39)   3step reaction (similar to R00730+R04460+R07190); natural substrates, generic, protein
   ids: KEGG R08663; BRENDA BR49380
- pseudobaptigenin synthase (EC 1.14.19.63): calycosin + [reduced NADPH-hemoprotein reductase] + O2 = pseudobaptigenin + [oxidized NADPH-hemoprotein reductase] + 2 H2O
   note: natural substrates, generic, protein
   ids: KEGG R07745; BRENDA BR49422
- tryptophan N-monooxygenase (EC 1.14.14.156) [Arabidopsis thaliana CYP79B2, CYP79B3]: L-tryptophan + 2 [reduced NADPH-hemoprotein reductase] + 2 O2 = (E)-indol-3-ylacetaldoxime + 2 [oxidized NADPH-hemoprotein reductase] + CO2 + 3 H2O
   note: three-step reaction (see R09583+R09584+R09585); natural substrates, generic, protein
   ids: KEGG R08160; BRENDA BR49593
- D-threo-aldose 1-dehydrogenase (EC 1.1.1.122) [Homo sapiens HSD17B14; Mus musculus Hsd17b14]; L-galactose 1-dehydrogenase (EC 1.1.1.316) [Arabidopsis thaliana LGALDH]: L-galactose + NAD+ = L-galactono-1,4-lactone + NADH + H+
   note: natural substrates
   ids: KEGG R07675; MetaCyc RXN-1884; SABIO-RK 11177; BRENDA BR49634
- 2-hydroxyisoflavanone synthase (EC 1.14.14.87): liquiritigenin + O2 + [reduced NADPH-hemoprotein reductase] = 2,4',7-trihydroxyisoflavanone + H2O + [oxidized NADPH-hemoprotein reductase]
   note: natural substrates, generic, protein
   ids: KEGG R07777; BRENDA BR49825
- methionine transaminase (EC 2.6.1.88) [Escherichia coli K-12 ybdL; Arabidopsis thaliana BCAT3, BCAT4, ISS1]: L-methionine + a 2-oxo carboxylate = 4-(methylsulfanyl)-2-oxobutanoate + an L-amino acid
   note: natural substrates
   ids: KEGG R08618; BRENDA BR49829
- L-galactose 1-phosphate phosphatase (EC 3.1.3.93) [Arabidopsis thaliana HISN7, VTC4]; L-galactose 1-phosphate phosphatase (EC 3.1.3.B9): L-galactose 1-phosphate + H2O = L-galactose + phosphate
   note: natural substrates
   ids: KEGG R07674; MetaCyc RXNQT-4142; SABIO-RK 13655; BRENDA BR49908,BR50987
- indole-2-monooxygenase (EC 1.14.14.153): indole + [reduced NADPH-hemoprotein reductase] + O2 = indolin-2-one + [oxidized NADPH-hemoprotein reductase] + H2O
   note: natural substrates, generic, protein
   ids: KEGG R07403; BRENDA BR49969
- indolin-2-one monooxygenase (EC 1.14.14.157): indolin-2-one + [reduced NADPH-hemoprotein reductase] + O2 = 3-hydroxyindolin-2-one + [oxidized NADPH-hemoprotein reductase] + H2O
   note: Cytochrome P450 monooxygenase (CYP71C2), bx3; natural substrates, generic, protein
   ids: KEGG R07421; BRENDA BR49970
- 3-hydroxyindolin-2-one monooxygenase (EC 1.14.14.109): 3-hydroxyindolin-2-one + [reduced NADPH-hemoprotein reductase] + O2 = 2-hydroxy-2H-1,4-benzoxazin-3(4H)-one + [oxidized NADPH-hemoprotein reductase] + H2O
   note: natural substrates, generic, protein
   ids: KEGG R07422; BRENDA BR49971
- unspecific monooxygenase (EC 1.14.14.1) [Homo sapiens CYP1A1, CYP1A2, CYP1B1, CYP26C1, CYP2A7, CYP2A13, CYP2C8, CYP2C9, CYP2C18, CYP2C19, CYP2D7, CYP2E1; Mus musculus Cyp1a1, Cyp1a2, Cyp1b1, Cyp2c37, Cyp2c38, Cyp2c39, Cyp2c54, Cyp2c55, Cyp26c1, Cyp2a4, Cyp2a5, Cyp2a12; Arabidopsis thaliana CYP86A2, CYP86A4, CYP86A7, CYP86A8; Bacillus subtilis subsp. subtilis str. 168 cypB, cypD]; geraniol 8-hydroxylase (EC 1.14.14.83): geraniol + [reduced NADPH-hemoprotein reductase] + O2 = (6E)-8-hydroxygeraniol + [oxidized NADPH-hemoprotein reductase] + H2O
   note: geraniol 10-hydroxylase; natural substrates, generic, protein
   ids: KEGG R08785; BRENDA BR50026
- vitamin D 25-hydroxylase (EC 1.14.14.24) [Homo sapiens CYP2R1; Mus musculus Cyp2r1]: calciol + O2 + [reduced NADPH-hemoprotein reductase] = calcidiol + [oxidized NADPH-hemoprotein reductase] + H2O
   note: natural substrates, generic, protein
   ids: KEGG R03611; BRENDA BR50107
- chlorophyllide-a oxygenase (EC 1.14.13.122) [Arabidopsis thaliana CAO]: 71-hydroxychlorophyllide a + O2 + NADPH + H+ = chlorophyllide b + 2 H2O + NADP+
   note: second step of two-step reaction (see R10080, R08203+R08204); natural substrates
   ids: KEGG R08204; BRENDA BR50345
- 2-hydroxyisoflavanone synthase (EC 1.14.14.87): (2S)-naringenin + O2 + [reduced NADPH-hemoprotein reductase] = 2,4',5,7-tetrahydroxyisoflavanone + H2O + [oxidized NADPH-hemoprotein reductase]
   note: natural substrates, generic, protein
   ids: KEGG R07778; BRENDA BR50515
- glucose oxidase (EC 1.1.3.4); glucose 1-dehydrogenase (FAD, quinone) (EC 1.1.5.9): D-glucose + a quinone = D-glucono-1,5-lactone + a quinol
   note: natural substrates
   ids: KEGG R00305; BRENDA BR50559,BS257636,BS426202
- 2-hydroxyisoflavanone dehydratase (EC 4.2.1.105): 2,4',5,7-tetrahydroxyisoflavanone = genistein + H2O
   note: 2-hydroxyisoflavanone dehydratase; natural substrates
   ids: KEGG R06793; SABIO-RK 10560; BRENDA BR50563
- tocopherol cyclase (EC 5.5.1.24) [Arabidopsis thaliana VTE1]: gamma-tocopherol = 2,3-dimethyl-6-phytylbenzene-1,4-diol
   note: natural substrates
   ids: KEGG R07502; MetaCyc RXN-2543; BRENDA BR50792
- 2-methyl-6-phytyl-1,4-hydroquinone methyltransferase (EC 2.1.1.295) [Arabidopsis thaliana VTE3]: S-adenosyl-L-methionine + 2-methyl-6-phytylbenzene-1,4-diol = S-adenosyl-L-homocysteine + 2,3-dimethyl-6-phytylbenzene-1,4-diol
   note: natural substrates
   ids: KEGG R07501; MetaCyc RXN-2542; BRENDA BR50939
- sterol 22-desaturase (EC 1.14.19.41) [Saccharomyces cerevisiae S288C ERG5; Arabidopsis thaliana CYP710A1, CYP710A2, CYP710A3, CYP710A4]: ergosta-5,7,24(28)-trien-3beta-ol + NADPH + H+ + O2 = ergosta-5,7,22,24(28)-tetraen-3beta-ol + NADP+ + 2 H2O
   note: natural substrates
   ids: KEGG R07506; BRENDA BR51505,BS432793
- bacteriochlorophyllide d C-20 methyltransferase (EC 2.1.1.333): S-adenosyl-L-methionine + a bacteriochlorophyllide d = S-adenosyl-L-homocysteine + a bacteriochlorophyllide c
   note: natural substrates
   ids: KEGG R09063; BRENDA BR51854
- (S)-3,5-dihydroxyphenylglycine transaminase (EC 2.6.1.103); 4-hydroxyphenylglycine transaminase (EC 2.6.1.B17): 4-hydroxybenzoylformate + L-tyrosine = (2S)-4-hydroxyphenylglycine + 4-hydroxyphenylpyruvate
   note: L-hydroxyphenylglycine transaminase,HpgT; natural substrates
   ids: KEGG R06626; BRENDA BR52009
- (S)-corytuberine synthase (EC 1.14.19.51): (S)-reticuline + [reduced NADPH-hemoprotein reductase] + O2 = (S)-corytuberine + [oxidized NADPH-hemoprotein reductase] + 2 H2O
   note: CYP80G2; natural substrates, generic, protein
   ids: KEGG R08790; BRENDA BR52042
- L-prolyl-[peptidyl-carrier protein] dehydrogenase (EC 1.3.8.14): L-prolyl-[peptidyl-carrier protein] + 2 electron-transfer flavoprotein = 1H-pyrrole-2-carbonyl-[peptidyl-carrier protein] + 2 reduced electron-transfer flavoprotein
   note: natural substrates, protein
   ids: KEGG R06747; BRENDA BR52237
- 1,2-dehydroreticuline synthase (EC 1.14.19.54): (S)-reticuline + [reduced NADPH-hemoprotein reductase] + O2 = 1,2-dehydroreticuline + [oxidized NADPH-hemoprotein reductase] + 2 H2O
   note: natural substrates, generic, protein
   ids: KEGG R03833; BRENDA BR52350
- glyceollin synthase (EC 1.14.14.135): 4-dimethylallyl-(6aS,11aS)-3,6a,9-trihydroxypterocarpan + [reduced NADPH-hemoprotein reductase] + O2 = glyceollin I + [oxidized NADPH-hemoprotein reductase] + 2 H2O
   note: natural substrates, generic, protein
   ids: KEGG R07197,R07357; BRENDA BR52439
- carotenoid epsilon hydroxylase (EC 1.14.14.158) [Arabidopsis thaliana CYP97C1]: zeinoxanthin + [reduced NADPH-hemoprotein reductase] + O2 = lutein + [oxidized NADPH-hemoprotein reductase] + H2O
   note: natural substrates, generic, protein
   ids: KEGG R07531; BRENDA BR52468
- homomethionine N-monooxygenase (EC 1.14.14.42) [Arabidopsis thaliana CYP79F1, CYP79F2]: L-homomethionine + 2 O2 + 2 [reduced NADPH-hemoprotein reductase] = 4-methylthiobutanaldoxime + CO2 + 3 H2O + 2 [oxidized NADPH-hemoprotein reductase]
   note: multi-step reaction (similar to R10671, R00730+R04460+R07190); natural substrates, multi-step reaction, generic, protein
   ids: KEGG R08665; BRENDA BR52625,BS438376
- aminomethyltransferase (EC 2.1.2.10) [Homo sapiens AMT; Mus musculus Amt; Saccharomyces cerevisiae S288C GCV1; Escherichia coli K-12 gcvT; Arabidopsis thaliana GDCST; Bacillus subtilis subsp. subtilis str. 168 gcvT]; glycine cleavage system (EC 1.4.1.27); glycine dehydrogenase (aminomethyl-transferring) (EC 1.4.4.2) [Homo sapiens GLDC; Mus musculus Gldc; Saccharomyces cerevisiae S288C GCV2; Escherichia coli K-12 gcvP; Arabidopsis thaliana GLDP1, GLDP2; Bacillus subtilis subsp. subtilis str. 168 gcvPA, gcvPB]: glycine + tetrahydrofolate + NAD+ = 5,10-methylenetetrahydrofolate + NH3 + CO2 + NADH
   note: multienzyme system   multi-step reaction (see R03425+R04125+R03815); Degradation of glycine to ammonia, CO2 and a C1 unit.; natural substrates, multi-step reaction
   ids: KEGG R01221; MetaCyc GCVMULTI-RXN; SABIO-RK 1451; BRENDA BR53167
- isocitrate dehydrogenase (NADP+) (EC 1.1.1.42) [Homo sapiens IDH1, IDH2; Mus musculus Idh1, Idh2; Saccharomyces cerevisiae S288C IDP2, IDP3, IDP1; Escherichia coli K-12 icd; Arabidopsis thaliana CICDH, At5g14590, ICDH; Bacillus subtilis subsp. subtilis str. 168 icd]: isocitrate + NADP+ = oxalosuccinate + NADPH + H+
   note: the first step of two-step reaction (see R00267, R01899+R00268)   subsequently R00268; natural substrates
   ids: KEGG R01899; SABIO-RK 242; BRENDA BR53270
- 3beta,22alpha-dihydroxysteroid 3-dehydrogenase (EC 1.14.19.79) [Arabidopsis thaliana CYP90A1]: (22S)-22-hydroxycampesterol + [reduced NADPH-hemoprotein reductase] + O2 = (22S)-22-hydroxycampest-4-en-3-one + [oxidized NADPH-hemoprotein reductase] + 2 H2O
   note: natural substrates, generic, protein
   ids: KEGG R07446; BRENDA BR53419
- protopine 6-monooxygenase (EC 1.14.14.98): protopine + [reduced NADPH-hemoprotein reductase] + O2 = 6-hydroxyprotopine + [oxidized NADPH-hemoprotein reductase] + H2O
   note: natural substrates, generic, protein
   ids: KEGG R04699; BRENDA BR652
- dihydrosanguinarine 10-monooxygenase (EC 1.14.14.100): dihydrosanguinarine + [reduced NADPH-hemoprotein reductase] + O2 = 10-hydroxydihydrosanguinarine + [oxidized NADPH-hemoprotein reductase] + H2O
   note: natural substrates, generic, protein
   ids: KEGG R04702; BRENDA BR653
- dihydrochelirubine 12-monooxygenase (EC 1.14.14.101): dihydrochelirubine + [reduced NADPH-hemoprotein reductase] + O2 = 12-hydroxydihydrochelirubine + [oxidized NADPH-hemoprotein reductase] + H2O
   note: natural substrates, generic, protein
   ids: KEGG R04708; BRENDA BR654
- mannose-6-phosphate isomerase (EC 5.3.1.8) [Homo sapiens MPI; Mus musculus Mpi; Saccharomyces cerevisiae S288C PMI40; Escherichia coli K-12 manA; Arabidopsis thaliana PMI1, PMI2; Bacillus subtilis subsp. subtilis str. 168 manA, gmuF, yvyI]; glucose-6-phosphate isomerase (EC 5.3.1.9) [Homo sapiens GPI; Mus musculus Gpi; Saccharomyces cerevisiae S288C PGI1; Escherichia coli K-12 pgi; Arabidopsis thaliana PGI1, PGIC; Bacillus subtilis subsp. subtilis str. 168 pgi]; glutamine-fructose-6-phosphate transaminase (isomerizing) (EC 2.6.1.16) [Homo sapiens GFPT1, GFPT2; Mus musculus Gfpt1, Gfpt2; Saccharomyces cerevisiae S288C GFA1, YMR084W; Escherichia coli K-12 glmS; Arabidopsis thaliana GFAT1; Bacillus subtilis subsp. subtilis str. 168 glmS]: Fructose 6-phosphate = Glucose 6-phosphate
   note: natural substrates
   ids: KEGG R00771; SABIO-RK 1123,8448; BRENDA BS1067
- phosphoglucosamine mutase (EC 5.4.2.10) [Escherichia coli K-12 glmM; Bacillus subtilis subsp. subtilis str. 168 glmM]; phosphoglucomutase (alpha-D-glucose-1,6-bisphosphate-dependent) (EC 5.4.2.2) [Homo sapiens PGM1, PGM2; Mus musculus Pgm1, Pgm2; Saccharomyces cerevisiae S288C PGM1, PGM2; Escherichia coli K-12 pgm; Arabidopsis thaliana At1g23190, At1g70730, PGMP; Bacillus subtilis subsp. subtilis str. 168 pgcA]; phosphoacetylglucosamine mutase (EC 5.4.2.3) [Homo sapiens PGM3; Mus musculus Pgm3; Saccharomyces cerevisiae S288C PCM1; Arabidopsis thaliana DRT101]; phosphoglucomutase (glucose-cofactor) (EC 5.4.2.5); beta-Phosphoglucomutase (EC 5.4.2.6) [Escherichia coli K-12 ycjU; Bacillus subtilis subsp. subtilis str. 168 yvdM]; phosphomannomutase (EC 5.4.2.8) [Homo sapiens PMM1, PMM2; Mus musculus Pmm1, Pmm2; Saccharomyces cerevisiae S288C SEC53; Escherichia coli K-12 manB; Arabidopsis thaliana PMM]: alpha-D-glucose 1-phosphate = alpha-D-glucose 6-phosphate
   note: natural substrates
   ids: KEGG R00959; SABIO-RK 11,9261; BRENDA BS1161

Pathway: Biosynthesis of secondary metabolites (KEGG pathway; reactions matched in BKMS-react)